Reaction: N(6)-(1,2-dicarboxylatoethyl)-AMP(4-) (CHEBI:57567) => adenosine 5'-monophosphate(2-) (CHEBI:456215) + fumarate(2-) (CHEBI:29806)

Catalytic residues:
- Ser263 (Ser263 in PDB 1c3c chain B, CATH 1.20.200.10): proton acceptor, proton donor
- Lys268 (Lys268 in PDB 1c3c chain B, CATH 1.20.200.10): electrostatic stabiliser
- Glu275 (Glu275 in PDB 1c3c chain B, CATH 1.20.200.10): activator, hydrogen bond acceptor, increase basicity
- His141 (His141 in PDB 1c3c chain A, CATH 1.20.200.10): hydrogen bond acceptor, hydrogen bond donor, proton acceptor, proton donor
- Thr140 (Thr140 in PDB 1c3c chain A, CATH 1.20.200.10): electrostatic stabiliser
- His68 (His68 in PDB 1c3c chain A, CATH 1.10.275.10): electrostatic stabiliser

Mechanism proposal 1 (rating 3 of 3): The catalytic reaction proceeds via a general acid/base mechanism in which the C-beta proton of the substrate is abstracted by the general base (thought to be serine), yielding a carbanion intermediate. This step is followed by proton donation by a catalytic acid (thought to be histidine), resulting in C-N bond cleavage and product release. Recent studies on Plasmodium falciparum have suggested that the C-N bond cleavage is the rate-limiting step. Thought to proceed via a uni-bi mechanism kinetic mechanism.
Step 1. The carboxylate group deprotonates the serine base.
Step 2. Ser263 deprotonates the substrate, initiating the elimination of AMP, which deprotonates His141. This is thought to be the rate determining step.
Step 3. In an inferred return step, water reprotonates His141
Chemical components: bimolecular elimination, rate-determining step, inferred reaction step, proton transfer
References: (PMID:10673438); (PMID:7552727); (PMID:20693687); (PMID:19724117); (PMID:17531264); (PMID:22551392); (PMID:19111634); (PMID:18469177); (PMID:17322529); (PMID:17600142); (PMID:15502303); (PMID:15182182)

The enzyme is adenylosuccinate lyase (EC 4.3.2.2), M-CSA entry 80. Reference protein: purB (Q9X0I0) of Thermotoga maritima (strain ATCC 43589 / DSM 3109 / JCM 10099 / NBRC 100826 / MSB8).
Adenylosuccinate lyase catalyses two similar but separate reactions in the de novo purine synthesis pathway. In the first reaction is converts 5-aminoimidazole-(N-succinylcarboxyamide) ribotide into 5-aminoimidazole-4-carboxyamide ribotide in the ninth step of the synthesis of inosine monophosphate. In the second reaction the enzyme converts adenylosuccinate into adenosine monophospate which occurs four steps after the first reaction. Adenylosuccinate lyase helps provide the majority of purine nucleotides required for DNA replication as well as playing a role in cellular metabolism as an enzyme in the purine nucleotide cycle. The purine nucleotide cycle controls both the amounts of available citric acid intermediates and the amount of free AMP. Mutations in the enzyme leads to severe clinical consequences including mental retardation with autistic features.
